Thermodynamics of the reactions of phosphate acetyltransferase and acetate kinase (EC 2.3.1.8&2.7.2.1), NIST TECRDB

CoA(aq) + acetate(aq) + ATP(aq) = acetyl-CoA(aq) + ADP(aq) + orthophospate(aq)
  Guynn R.W.; Veech R.L.; J. Biol. Chem.; 248 6966 (1973). Method: spectrophotometry and enzymatic assay.
  - K' 0.252, T 311.15 K, pH 7.01, pMg 3.16, I 0.25 M, rating A
  - K' 0.171, T 311.15 K, pH 7.01, pMg 2.39, I 0.25 M, rating A
  - K' 0.395, T 311.15 K, pH 7.01, pMg 3.54, I 0.25 M, rating A
  - K' 0.695, T 311.15 K, pH 7.01, pMg 4.32, I 0.25 M, rating A
  - K' 0.164, T 311.15 K, pH 7.01, pMg 2.57, I 0.25 M, rating A
  - K' 0.989, T 311.15 K, pH 7.01, pMg 5.6, I 0.25 M, rating A